One subsystem of OptFlux repository model iAK692, a genome-scale metabolic model of an organism that the file does not name: 1 reaction.

reaction | equation | compartment | EC | gene rule | PMID
SP0657 | UDP-D-glucuronate + H+ → UDP-xylose + CO2 | cytosol | 4.1.1.35 | unknown gene | -

Subsystem: UDP-D-xylose biosynthesis